Tslp (MGI:MGI:1855696)
GO-CAM causal activity model. Organism: Mus musculus.

Annotated activities:
- Tslp has cytokine activity [PMID 10974033]